# Glucose-6-phosphate isomerase (gene PGI1, UniProt P83780, HMDBP13256); also called GPI, Phosphoglucose isomerase, Phosphohexose isomerase, PGI, PHI

Organism: Candida albicans SC5314
EC: 5.3.1.9, 5.1.3.-
Specific function: In the cytoplasm, catalyzes the conversion of glucose-6-phosphate to fructose-6-phosphate, the second step in glycolysis, and the reverse reaction during gluconeogenesis.
Domains: PGI (PF00342)

## Reactions
Glucose 6-phosphate = Fructose 6-phosphate (experimental data)
Glucose 6-phosphate = beta-D-Glucose 6-phosphate (experimental data; R02739)
Glucose 6-phosphate = Beta-D-Fructose 6-phosphate (experimental data; R02740)
beta-D-Glucose 6-phosphate = Beta-D-Fructose 6-phosphate (experimental data; R03321)

## Pathways
Amino sugar and nucleotide sugar metabolism (map00520); Biosynthesis of secondary metabolites (map01110); Carbon metabolism (map01200); glycolysis; Glycolysis / Gluconeogenesis (map00010); Pentose phosphate pathway (map00030); Starch and sucrose metabolism (map00500)

## Gene Ontology
Biological process: glucose 6-phosphate metabolic process; gluconeogenesis; glycolysis
Cellular component: fungal biofilm matrix; cytosol
Molecular function: monosaccharide binding; glucose-6-phosphate isomerase activity

## References
PMID 15123810, PMID 17419877, PMID 24025428, PMID 15378761